# minoxidil
Type: synthetic organic, approved drug

Targets:
- Kir6.1 [KCNJ8] (activator, non-selective; human)
- Kir6.2 [KCNJ11] (activator, non-selective; human)